Organism: Verminephrobacter eiseniae (strain EF01-2)

Sub-pathway: protein N(6)-(lipoyl)lysine from octanoyl-[acyl-carrier-protein]
Step 1 of 2: Octanoyltransferase, gene lipB (Veis_0471), UniProt A1WF49, EC 2.3.1.181
  octanoyl-[ACP] + L-lysyl-[protein] = N(6)-octanoyl-L-lysyl-[protein] + holo-[ACP] + H(+) [RHEA:17665]
  Location: Cytoplasm
  Evidence for the pathway: by sequence model
Step 2 of 2: Lipoyl synthase, gene lipA (Veis_0470), UniProt A1WF48, EC 2.8.1.8
  [[Fe-S] cluster scaffold protein carrying a second [4Fe-4S](2+) cluster] + N(6)-octanoyl-L-lysyl-[protein] + 2 oxidized [2Fe-2S]-[ferredoxin] + 2 S-adenosyl-L-methionine + 4 H(+) = [[Fe-S] cluster scaffold protein] + N(6)-[(R)-dihydrolipoyl]-L-lysyl-[protein] + 4 Fe(3+) + 2 hydrogen sulfide + 2 5'-deoxyadenosine + 2 L-methionine + 2 reduced [2Fe-2S]-[ferredoxin] [RHEA:16585]
  Cofactors: [4Fe-4S] cluster
  Location: Cytoplasm
  Evidence for the pathway: by sequence model

Pathway: protein lipoylation via endogenous pathway (protein modification) in Verminephrobacter eiseniae (strain EF01-2).
